Pyruvate fermentation to lactate in Bifidobacterium longum subsp. longum (strain ATCC 15707 / DSM 20219 / JCM 1217 / NCTC 11818 / E194b)

Class: Fermentation

Sub-pathway: (S)-lactate from pyruvate
Step 1 of 1: L-lactate dehydrogenase 1, gene ldh1 (BLLJ_1101), UniProt E8MJ15, EC 1.1.1.27
  (S)-lactate + NAD(+) = pyruvate + NADH + H(+) [RHEA:23444]
  Location: Cytoplasm
  Evidence for the pathway: by sequence model
Step 1 of 1: L-lactate dehydrogenase 2, gene ldh2 (BLLJ_1290), UniProt E8ME30, EC 1.1.1.27
  (S)-lactate + NAD(+) = pyruvate + NADH + H(+) [RHEA:23444]
  Regulation: Allosterically activated by fructose 1,6-bisphosphate (FBP).
  Location: Cytoplasm
  Function: Catalyzes the conversion of lactate to pyruvate.
  Evidence for the pathway: by sequence model
